CBLIF: pathway-derived functional interactions
Reactome functional interaction network. Organism: Homo sapiens.

- CBLIF is acted on by [catalysis, same complex, shared input] AMN, CUBN.